znf644a (ZFIN:ZDB-GENE-030131-6244)
Organism: Danio rerio
Type: Gene Ontology causal activity model

Annotated activities:
- znf644a acts causally upstream of or within epigenetic regulation of gene expression [mutant phenotype: PMID 27546533]
- znf644a acts causally upstream of or within camera-type eye photoreceptor cell differentiation [mutant phenotype: PMID 27546533]